RHEA:20657: arylacetonitrilase

Enzyme classification: EC 3.5.5.5, arylacetonitrilase
Equation: 4-chlorophenylacetonitrile + 2 H2O = 4-chlorophenylacetate + NH4(+)
Left side:
- 4-chlorophenylacetonitrile: CHEBI:17346; formula C8H6ClN, charge 0; SMILES N#CCc1ccc(Cl)cc1
- 2 x H2O [water]: CHEBI:15377; formula H2O, charge 0; SMILES O
Right side:
- 4-chlorophenylacetate: CHEBI:16237; formula C8H6ClO2, charge -1; SMILES O=C([O-])Cc1ccc(Cl)cc1
- NH4(+) [ammonium]: CHEBI:28938; formula H4N, charge 1; SMILES [NH4+]
Reaction SMILES (left to right): N#CCC1=CC=C(Cl)C=C1.[H]O[H].[H]O[H]>>O=C([O-])CC1=CC=C(Cl)C=C1.[H][N+]([H])([H])[H]
Status: approved, chemically balanced.
Gene Ontology function: GO:0047428 arylacetonitrilase activity
Cross-references: MetaCyc 3.5.5.5-RXN; KEGG R04140
Comment: Published in: - "Heterologous expression, purification and characterization of arylacetonitrilases from Nectria haematococca and Arthroderma benhamiae." Vesela A.B., Petrickova A., Weyrauch P., Martinkova L. Biocatal. Biotransformation 31:49-56(2013) - "Occurrence of a novel nitrilase, arylacetonitrilase, in Alcaligenes faecalis JM3." Mauger, J., Nagasawa, T. and Yamada, H. Arch. Microbiol. 155: 1-6 (1990).

Enzymes curated in Swiss-Prot (10 proteins, 9 organisms):
- Aspergillus kawachii (strain NBRC 4308) (White koji mold) (Aspergillus awamori var. kawachi): nit2, Arylacetonitrilase (G7X8S6; experimental; PMID:26521240)
- Aspergillus niger (strain ATCC MYA-4892 / CBS 513.88 / FGSC A1513): An16g00550, Arylacetonitrilase (A2R6M7; experimental; PMID:20882316, PMID:21892598, PMID:23475593); An18g01740, Arylacetonitrilase (A2RA31; experimental; PMID:23475593)
- Aspergillus oryzae (strain ATCC 42149 / RIB 40) (Yellow koji mold): AO090020000385, Arylacetonitrilase (Q2U4D6; experimental; PMID:23475593)
- Auricularia subglabra (strain TFB-10046 / SS5) (White-rot fungus) (Auricularia delicata (strain TFB10046)): nit, Arylacetonitrilase (A0A0P1DJE3; experimental; PMID:26521240)
- Fusarium vanettenii (strain ATCC MYA-4622 / CBS 123669 / FGSC 9596 / NRRL 45880 / 77-13-4) (Fusarium solani subsp. pisi): NECHADRAFT_80653, Arylacetonitrilase (C7YS90; experimental; PMID:23475593)
- Macrophomina phaseolina (strain MS6) (Charcoal rot fungus): MPH_08355, Arylacetonitrilase (K2QXC4; experimental; PMID:26521240)
- Neurospora crassa (strain ATCC 24698 / 74-OR23-1A / CBS 708.71 / DSM 1257 / FGSC 987): B23G1.100, Arylacetonitrilase (V5IPE4; experimental; PMID:20882316, PMID:21892598, PMID:23475593)
- Trichophyton mentagrophytes (strain ATCC MYA-4681 / CBS 112371) (Arthroderma benhamiae): ARB_02388, Arylacetonitrilase (D4B1Q8; experimental; PMID:23475593)
- Hypocrea virens (strain Gv29-8 / FGSC 10586) (Gliocladium virens) (Trichoderma virens): TRIVIDRAFT_77162, Arylacetonitrilase (G9N4E3; by similarity)

Literature: PMID:2269298, PMID:21892598, PMID:20882316, PMID:23475593
